Reaction: H2O + 2-Aminobenzoyl-KWRSSKQ-N-(2,4-dinitrophenyl)ethylenediamine <-> 2-Aminobenzoyl-KWR + SSKQ-N-(2,4-dinitrophenyl)ethylenediamine (SABIO-RK)

Homo sapiens: Serine endopeptidases (EC 3.4.21), KLK6 (Q92876). Source: Substrate specificity of human kallikrein 6: salt and glycosaminoglycan activation effects (PMID 16321973).
  H2O + 2-Aminobenzoyl-KWRSSKQ-N-(2,4-dinitrophenyl)ethylenediamine => SSKQ-N-(2,4-dinitrophenyl)ethylenediamine + 2-Aminobenzoyl-KWR; recombinant; pH 7.5, 37 °C; concentration(2-Aminobenzoyl-KWRSSKQ-N-(2,4-dinitrophenyl)ethylenediamine) 1e-07 to 1e-05 M, kcat/Km(2-Aminobenzoyl-KWRSSKQ-N-(2,4-dinitrophenyl)ethylenediamine) 1.1e+05 M^-1 s^-1, kcat 0.9 s^-1, concentration(unknown compound) 7.5e-09 to 1.5e-08 M, Km(2-Aminobenzoyl-KWRSSKQ-N-(2,4-dinitrophenyl)ethylenediamine) 8.2e-06 M
  2-Aminobenzoyl-KWRSSKQ-N-(2,4-dinitrophenyl)ethylenediamine + H2O => SSKQ-N-(2,4-dinitrophenyl)ethylenediamine + 2-Aminobenzoyl-KWR; recombinant; pH 9, 37 °C; concentration(2-Aminobenzoyl-KWRSSKQ-N-(2,4-dinitrophenyl)ethylenediamine) 1e-07 to 1e-05 M, concentration(unknown compound) 7.5e-09 to 1.5e-08 M, Km(2-Aminobenzoyl-KWRSSKQ-N-(2,4-dinitrophenyl)ethylenediamine) 3.2e-06 M, kcat 0.3 s^-1, kcat/Km(2-Aminobenzoyl-KWRSSKQ-N-(2,4-dinitrophenyl)ethylenediamine) 9.4e+04 M^-1 s^-1